# U2 small nuclear ribonucleoprotein complex
Organism: Saccharomyces cerevisiae S288C
Complex Portal accession: CPX-26

Non-coding RNA containing complex that is involved in mRNA splicing. U2 snRNP binds to the intron branch site of the commitment complex (CPX-1418) to form the pre-spliceosome in an ATP dependent step. The spliceosome is a highly dynamic structure, assembled by sequential binding and release of the small nuclear RNAs and protein factors which removes intronic sequence from pre-mRNA. During formation of the activated spliceosome, U2 will replace the dissociating U4 (CPX-31) to form base pairs with U6 (CPX-24). Prior to the first catalytic reaction, the SF3a (CPX-1648) and SF3b (CPX-1647) sub-complexes dissociate from the spliceosome, presumably making the branch site accessible to lariat formation.

Properties: U2 snRNP includes several sub-complexes: SF3a (CPX-1648), SF3b (CPX-1647), RES complex (CPX-1649) and the Sm ring complex.

Gene Ontology: nucleus (GO:0005634); U2 snRNP (GO:0005686); pre-mRNA branch point binding (GO:0045131); U2-type prespliceosome assembly (GO:1903241); mRNA splicing, via spliceosome (GO:0000398); spliceosomal complex (GO:0005681)

Components:
- YSF3 (RDS3 complex subunit 10, UniProt P0C074)
- PRP9 (Pre-mRNA-splicing factor PRP9, UniProt P19736)
- PRP21 (Pre-mRNA-splicing factor PRP21, UniProt P32524)
- SMB1 (Small nuclear ribonucleoprotein-associated protein B, UniProt P40018)
- SMX2 (Small nuclear ribonucleoprotein G, UniProt P40204)
- IST3 (U2 snRNP component IST3, UniProt P40565)
- MSL1 (U2 small nuclear ribonucleoprotein B'', UniProt P40567)
- SMD3 (Small nuclear ribonucleoprotein Sm D3, UniProt P43321)
- BUD13 (Pre-mRNA-splicing factor CWC26, UniProt P46947)
- HSH155 (U2 snRNP component HSH155, UniProt P49955)
- CUS2 (Cold sensitive U2 snRNA suppressor 2, UniProt P53830)
- SMX3 (Small nuclear ribonucleoprotein F, UniProt P54999)
- SMD1 (Small nuclear ribonucleoprotein Sm D1, UniProt Q02260)
- CUS1 (Cold sensitive U2 snRNA suppressor 1, UniProt Q02554)
- RSE1 (Pre-mRNA-splicing factor RSE1, UniProt Q04693)
- SMD2 (Small nuclear ribonucleoprotein Sm D2, UniProt Q06217)
- RDS3 (Pre-mRNA-splicing factor RDS3, UniProt Q06835)
- PRP11 (Pre-mRNA-splicing factor PRP11, UniProt Q07350)
- PML1 (Pre-mRNA leakage protein 1, UniProt Q07930)
- LEA1 (U2 small nuclear ribonucleoprotein A', UniProt Q08963)
- SME1 (Small nuclear ribonucleoprotein E, UniProt Q12330)
- HSH49 (Protein HSH49, UniProt Q99181)
- RNA URS000023C730_559292

Evidence: biological system reconstruction evidence based on inference from background scientific knowledge used in manual assertion (ECO:0005547)
References: PMID 19941820, PMID 11804584, PMID 22762203